trans-Golgi Network Vesicle Budding

Organism: Homo sapiens
Source: Reactome R-HSA-199992; GO: post-Golgi vesicle-mediated transport (GO:0006892)

After passing through the Golgi complex, secretory cargo is packaged into post-Golgi transport intermediates (post-Golgi), which translocate plus-end directed along microtubules to the plasma membrane.
There at least two classes of clathrin coated vesicles in cells, one predominantly Golgi-associated, involved in budding from the trans-Golgi network and the other at the plasma membrane. Here the clathrin-coated vesicles emerging from the Golgi apparatus are triggered by the heterotetrameric adaptor protein complex, AP-1 at the trans-Golgi network membrane. The cargo can be transmembrane, membrane associated or golgi luminal proteins. Each step in the vesicle sculpting pathway, gathers cargo and clathrin triskeletons, until a complete vesicular sphere is formed. With the scission of the membrane the vesicle is released and eventually losses its clathrin coat.
PMID: 11252894

Part of: Membrane Trafficking
Contains the pathways:
- Golgi Associated Vesicle Biogenesis
- Lysosome Vesicle Biogenesis

Steps (the source gives no order; links and order are inferred where one step's product is used by another), forming a cycle whose starting point here is arbitrary:

(1) Vamp7 associated Lysosome to Plasma membrane transport
Inputs: SNAP23 [plasma membrane] + VAMP7 [lysosomal membrane] + STX4 [plasma membrane]
Outputs: SNAP23 [plasma membrane] + STX4 [plasma membrane] + VAMP7 [plasma membrane]
Enzyme or catalyst: Vamp7:SNAP23:Syn4 Plasma membrane vesicle docking and fusion complex [plasma membrane], SNARE binding
The lysosomal vesicle is targeted to and fused with the plasma membrane, releasing its contents into the extracellular space.
Where:
  Vamp7:SNAP23:Syn4 Plasma membrane vesicle docking and fusion complex = complex of SNAP23, VAMP7, STX4
PMID: 11101518, 14993220
Follows, from another pathway: trans-Golgi Network Derived Lysosomal Vesicle Uncoating (in Lysosome Vesicle Biogenesis)
Followed by: step 2, step 3

(2) Vamp8 associated secretory vesicle to plasma membrane transport
Inputs: SNAP23 [plasma membrane] + VAMP8 [secretory granule membrane] + STX4 [plasma membrane]
Outputs: VAMP8 [plasma membrane] + SNAP23 [plasma membrane] + STX4 [plasma membrane]
Enzyme or catalyst: Vamp8:SNAP23:Syn4 Secretory granule docking and fusion complex [plasma membrane], SNARE binding
The vamp8 associated vesicle docks and fuses with the plasma membrane.
Where:
  Vamp8:SNAP23:Syn4 Secretory granule docking and fusion complex = complex of SNAP23, VAMP8, STX4
PMID: 18692471, 24494924, 16984405, 18973100, 9727496
Follows, from another pathway: trans-Golgi Network Derived Vesicle Uncoating (in Golgi Associated Vesicle Biogenesis)
Followed by: step 1, step 3

(3) Vamp2 associated secretory vesicle to plasma membrane transport
Inputs: SNAP23 [plasma membrane] + VAMP2 [secretory granule membrane] + STX4 [plasma membrane]
Outputs: SNAP23 [plasma membrane] + VAMP2 [plasma membrane] + STX4 [plasma membrane]
Enzyme or catalyst: Vamp2:SNAP23:Syn4 Secretory granule docking and fusion complex [plasma membrane], SNARE binding
The vamp2 associated vesicle docks and fuses with the plasma membrane.
Where:
  Vamp2:SNAP23:Syn4 Secretory granule docking and fusion complex = complex of SNAP23, VAMP2, STX4
PMID: 11994746
Follows, from another pathway: trans-Golgi Network Derived Vesicle Uncoating (in Golgi Associated Vesicle Biogenesis)
Followed by: step 1, step 2

(4) trans-Golgi Network Coat Activation
Inputs: GTP [cytosol] + Arf1-GDP [cytosol]
Outputs: GDP [cytosol] + Arf1-GTP [Golgi membrane]
Enzyme or catalyst: GBF1(1-1859) [Golgi membrane], guanyl-nucleotide exchange factor activity
ARF1 helps to recruit AP-1 to Golgi membrane. AP-1 is not alone in this process of establishing a docking complex at the trans-Golgi Network. This section of the Golgi membrane will be where the new vesicle will be built and loaded.
Where:
  Arf1-GDP = complex of Arf1, GDP
  Arf1-GTP = complex of GTP, Arf1
PMID: 9614177, 8810314
Leads on, in another pathway, to: Vamp And trans-Golgi Network AP-1 Binding Coupled With Cargo Capture (in Golgi Associated Vesicle Biogenesis); Vamp And trans-Golgi Network AP-1 Binding Coupled With Cargo Capture On Lysosome Vesicle Destined Golgi Membrane (in Lysosome Vesicle Biogenesis)

Participating genes (sub-pathways included) (72): ACBD3, AP1B1, AP1G1, AP1G2, AP1M1, AP1M2, AP1S1, AP1S2, AP1S3, AP3B1, AP3S1, AP4B1, AP4E1, AP4M1, AP4S1, APP, ARF1, ARRB1, BLOC1S1, BLOC1S3, BLOC1S4, BLOC1S6, CHMP2A, CLINT1, CLTA, CLTB, CLTC, CLVS1, CLVS2, CPD, CTSZ, DNAJC6, DNASE2, DNM2, DTNBP1, FTH1, FTL, GAK, GBF1, GNS, GOLGB1, HGS, HIP1R, HSPA8, IGF2R, M6PR, NAPA, NECAP1, OCRL, PICALM, PIK3C2A, PUM1, RAB5C, SH3D19, SH3GL2, SNAP23, SNAPIN, SNX2, SNX5, SNX9, SORT1, STX4, TBC1D8B, TFRC, TGOLN2, TPD52, TPD52L1, TXNDC5, VAMP2, VAMP7, VAMP8, YIPF6